MYEF2: innate immunity interactions
Curated in InnateDB. Organism: Homo sapiens.

- BMI1 physically associates with MYEF2 (physical association). coimmunoprecipitation, epithelial cell, prostate gland, PMID 24457600
- RNF2 (RING1B) physically associates with MYEF2 (physical association). anti bait coimmunoprecipitation, epithelial cell, prostate gland, PMID 24457600